Organism: Escherichia coli K-12 MG1655
Specific function: May be involved in the enhancement of serine-sensitivity.

Protein: Protein SseB (sseB, b2522, UniProt P0AFZ1)